Iso-C14:0 ACP (cpd17011) in ModelSEED biochemistry

formula C14H27OX, charge 0, mass 212.0

Formed in:
- ATP + fa1 + ACP <=> PPi + AMP + Iso-C14:0 ACP (rxn13650, EC 6.2.1.20)
- 8 NADPH + 8 H+ + 4 Malonyl-acyl-carrierprotein- + Iso-C6:0 ACP <=> 4 H2O + 8 NADP + 4 CO2 + 4 ACP + Iso-C14:0 ACP (rxn13667, EC 2.3.1.41)
Consumed in:
- Glycerol-3-phosphate + 0.25 Octadecenoyl-ACP + 0.38 Hexadecenoyl-ACP + 0.02 Octadecanoyl-ACP + 0.13 Palmitoyl-ACP + 0.13 Iso-C17:0 ACP + 0.07 Iso-C13:0 ACP + 0.12 Iso-C14:0 ACP + 0.33 iso-C15:0 ACP + 0.15 Iso-C16:0 ACP + 0.03 heptadecanoyl-ACP (n-C17:0ACP) + 0.25 heptadecenoyl ACP (C17:1ACP) + 0.02 pentadecanoyl-ACP (n-C15:0ACP) + 0.12 pentadecenoyl-ACP (C15:1ACP) <=> 1,2-diacyl-sn-glycerol 3-phosphate + 2 ACP (rxn13736)